MNXR95514: N-acetyllactosaminide beta-1,3-N-acetylglucosaminyltransferase, Golgi apparatus

Reaction: UDP + Keratan sulfate II biosynthesis, precursor 8 = UDP-N-acetyl-alpha-D-glucosamine + Keratan sulfate II biosynthesis, precursor 7
Not balanced or not checked.

The same reaction in each source database:
- BiGG AG13T18g (N-acetyllactosaminide beta-1,3-N-acetylglucosaminyltransferase, Golgi apparatus): H+ + Keratan sulfate II biosynthesis, precursor 8 + UDP C9H11N2O12P2 = Keratan sulfate II biosynthesis, precursor 7 + UDP-N-acetyl-D-glucosamine
